PDGFR-beta signaling pathway
Signed pathway graph from NCI-PID. Organism: Homo sapiens.

PI-4-5-P2 activates or gives rise to (+) IP3; DAG; ABL1
IP3 activates or gives rise to (+) Ca2+
Ca2+ activates or gives rise to (+) PKC
Bovine Papilomavirus E5/PDGFRB is a complex of Bovine Papilomavirus E5, PDGFRB
Bovine Papilomavirus E5/PDGFRB activates or gives rise to (+) PI3K; PLCG1
HRAS/GTP activates or gives rise to (+) HRAS/GDP
NHERF/PDGFRB is a complex of PDGFRB, NHERF1-2
NHERF/PDGFRB promotes (+) cell migration (process)
LRP1/PDGFRB/PDGFB is a complex of PDGFB, LRP1, PDGFRB
NHERF1-2/PDGFRB/PTEN is a complex of PTEN, NHERF/PDGFRB
NHERF1-2/PDGFRB/PTEN inhibits (-) PI3K
PTPN1 activates or gives rise to (+) PDGFB-D/PDGFRB
TCPTP p45 activates or gives rise to (+) PDGFB-D/PDGFRB
PDGFB-D/PDGFRB is a complex of PDGFRB, PDGFB-D
PDGFB-D/PDGFRB activates or gives rise to (+) Src Family Kinases-active; GAB1; DOK1; RASA1; FER; PKC delta; SHC/GRB2/SOS1; PI3K; PLCG1; PDGFB-D/PDGFRB
PDGFB-D/PDGFRB inhibits (-) PLCG1
PDGFB-D/PDGFRB/GRB10 is a complex of GRB10, PDGFB-D/PDGFRB
PI3K activates or gives rise to (+) AKT1
AKT1 activates or gives rise to (+) HIF1A
HIF1A promotes (+) cell survival (process)
SHC/GRB2/SOS1 promotes (+) MAPKKK cascade (process)
PDGFB-D/PDGFRB/SHP2 is a complex of SHP2, PDGFB-D/PDGFRB
PDGFB-D/PDGFRB/SHP2 promotes (+) positive regulation of MAPKKK cascade (process)
PDGFB-D/PDGFRB/SHB is a complex of PDGFB-D/PDGFRB, SHB
PDGFB-D/PDGFRB/SHB promotes (+) actin cytoskeleton reorganization (process)
PDGFB-D/PDGFRB/LMW-PTP is a complex of ACP1, PDGFB-D/PDGFRB
PDGFB-D/PDGFRB/SNX15 is a complex of SNX15, PDGFB-D/PDGFRB
PDGFB-D/PDGFRB/APS/CBL is a complex of CBL, APS, PDGFB-D/PDGFRB
PDGFB-D/PDGFRB/SLAP is a complex of PDGFB-D/PDGFRB, SLA
PDGFB-D/PDGFRB/SLAP promotes (+) cell cycle arrest (process)
RASA1 activates or gives rise to (+) HRAS/GDP
HRAS/GDP suppresses (-) MAPKKK cascade (process)
PDGFB-D/PDGFRB/DEP1 is a complex of PTPRJ, PDGFB-D/PDGFRB
p62DOK/Csk is a complex of CSK, DOK1
p62DOK/Csk inhibits (-) Src Family Kinases
PDGFB-D/PDGFRB/GRB7 is a complex of GRB7, PDGFB-D/PDGFRB
PDGFB-D/PDGFRB/GRB7/SHC is a complex of SHC1, PDGFB-D/PDGFRB/GRB7
STAT1-3-5/STAT1-3-5 is a complex of PDGFB-D/PDGFRB, STAT1-3-5
NCK1-2/p130 Cas is a complex of PDGFB-D/PDGFRB, p130 Cas, NCK1-2
NCK1-2/p130 Cas promotes (+) actin cytoskeleton reorganization (process)
sphingosine activates or gives rise to (+) Sphingosine-1-phosphate
PLCG1 activates or gives rise to (+) DAG; ABL1
PLCgamma1/SPHK1 is a complex of PLCG1, SPHK1
PLCgamma1/SPHK1 activates or gives rise to (+) Sphingosine-1-phosphate
S1P1/Sphingosine-1-phosphate is a complex of S1P1, Sphingosine-1-phosphate
DAG activates or gives rise to (+) PKC
ABL1 activates or gives rise to (+) PLCG1
ABL1 promotes (+) chemotaxis (process)
DNM2 activates or gives rise to (+) S1P1/Sphingosine-1-phosphate/PDGFB-D/PDGFRB
S1P1/Sphingosine-1-phosphate/PDGFB-D/PDGFRB is a complex of PDGFB-D/PDGFRB, S1P1/Sphingosine-1-phosphate
S1P1/Sphingosine-1-phosphate/PDGFB-D/PDGFRB activates or gives rise to (+) Src Family Kinases-active
Src Family Kinases-active activates or gives rise to (+) Src Family Kinases; VAV2; ABL1; GAB1
GAB1 activates or gives rise to (+) DNM2
VAV2 activates or gives rise to (+) RAC1
RAC1 activates transcription of (+) MYC
MYC promotes (+) cell proliferation (process)
Src Family Kinases activates or gives rise to (+) Src Family Kinases-active
PDGFB-D/PDGFRB/CBL is a complex of Src Family Kinases-active, CBL, PDGFB-D/PDGFRB

Genes (34): ABL1, ACP1, AKT1, CBL, CSK, DNM2, DOK1, FER, GAB1, GRB10, GRB2, GRB7, HIF1A, HRAS, LRP1, MYC, PDGFB, PDGFRB, PLCG1, PRRT2, PTEN, PTPN1, PTPN11, PTPRJ, RAC1, RASA1, S1PR1, SHB, SHC1, SLA, SNX15, SOS1, SPHK1, VAV2